Gene cluster studied by experiment.
Organism: Bacteroides thetaiotaomicron
Genome: AE015928.1 , 1200747-1298373
Loci: BT0981-BT1030
Evidence: gene deletion mutant and growth assay, growth assay, enzyme activity assay
PMID: 28329766+22205877

Genes in order:

BT_0981, 1-4419 (-): transcription factor, HTH_AraC,DBD-SUPERFAMILY + 0036286,DBD-SUPERFAMILY + 0035607
BT_0982, 4677-4928 (-): hypothetical protein
BT_0983, 5158-7806 (-): CAZyme, GH2
BT_0984, 7835-10246 (-): CAZyme, GH139
BT_0985, 10256-11689 (-): CAZyme, CE20
BT_0986, 11692-15009 (-): CAZyme, GH106
BT_0987, 15133-16647 (-): putative cytochrome C-type biogenesis protein
BT_0988, 16811-19462 (-): transporter, TC 3.A.3.4.1
BT_0989, 19583-20950 (-): signal transduction protein, HisKA,HATPase_c
BT_0990, 20947-21633 (-): transcription factor, Trans_reg_C
BT_0991, 21696-22172 (+): putative transporter
BT_0992, 22194-25046 (-): CAZyme, GH2
BT_0993, 25098-28376 (-): CAZyme, GH2
BT_0994, 28732-30231 (+): signal transduction protein, HisKA,HATPase_c
BT_0995, 30228-31073 (-): transcription factor, HTH_AraC,DBD-SUPERFAMILY + 0035607
BT_0996, 31287-35543 (-): CAZyme, GH137 + GH2 + CBM57 + CBM97
BT_0997, 35656-38277 (-): CAZyme, GH138
BT_0998, 38575-41007 (+): transporter, TC 2.A.21.9.2
BT_0999, 41047-41592 (+): putative acetyltransferase
BT_1000, 42075-44483 (-): probable ABC transporter permease
BT_1001, 44689-46878 (-): CAZyme, GH78
BT_1002, 46899-48758 (-): CAZyme, GH141
BT_1003, 48778-50874 (-): CAZyme, GH127
BT_1004, 51010-51783 (-): Claudin tight junction protein
BT_1005, 52197-52454 (+): hypothetical protein
BT_1006, 52481-53209 (-): signal transduction protein, Nitroreductase
BT_1007, 53443-54234 (-): putative lipoprotein
BT_1008, 54301-55089 (-): xylanase
BT_1009, 55095-56033 (-): dihydroorotate dehydrogenase
BT_1010, 56316-58790 (+): CAZyme, GH95
BT_1011, 58804-60006 (+): CAZyme, GH105
BT_1012, 60043-61494 (+): CAZyme, GH140
BT_1013, 61487-65359 (+): CAZyme, CBM67 + GH78 + GH33
BT_1014, 65438-66958 (-): hypothetical protein
BT_1015, 67510-68397 (+): putative oxidoreductase
BT_1016, 68385-69167 (-): conserved protein with a conserved patatin-like phospholipase domain
BT_1017, 69338-71299 (-): CAZyme, CE19
BT_1018, 71337-72674 (-): CAZyme, GH28
BT_1019, 72711-75482 (-): CAZyme, CBM67 + GH78
BT_1020, 75605-78934 (-): CAZyme, GH143 + GH142
BT_1021, 78986-79837 (-): CAZyme, GH43_18
BT_1022, 80159-80827 (-): conserved hypothetical protein
BT_1023, 80901-82640 (-): CAZyme, PL1_2
BT_1024, 82867-85164 (-): SusD homolog
BT_1025, 85151-88459 (-): transporter, TC 1.B.14.6.1
BT_1026, 88492-89937 (-): hypothetical protein
BT_1027, 90030-90215 (-): hypothetical protein
BT_1028, 90586-92760 (-): SusD homolog
BT_1029, 92814-96122 (-): transporter, TC 1.B.14.6.2
BT_1030, 96152-97627 (-): Fibronectin, type III-like fold

This is pectin degradation locus of Bacteroides thetaiotaomicron (PUL0558).